EC 7.2.1.1: NADH:ubiquinone reductase (Na+-transporting) (BRENDA) (part 6 of 7)

Subunits:
- contains 14 central subunits and 32 accessory subunits; Drosophila melanogaster, Paracoccus denitrificans, Chlamydomonas reinhardtii, Mus musculus, Thermus thermophilus, Escherichia coli, Homo sapiens, Bos taurus, Neurospora crassa, Arabidopsis thaliana, Yarrowia lipolytica, Caenorhabditis elegans, Klebsiella pneumoniae, Oryza sativa, Rhodomonas salina [Brandt 2006]
- putative arrangement of subunits and cofactors of the Na+-NQR; Vibrio cholerae serotype O1 [Casutt 2011]
- structural analysis of the NqrF subunit, overview; Vibrio harveyi [Fadeeva 2011]
- the enzyme consists of three different hydrophilic and probably three different hydrophobic subunits; Vibrio alginolyticus [Pfenninger-Li 1996]
- heterohexamer; Haemophilus influenzae, Pseudomonas aeruginosa, Neisseria gonorrhoeae, Neisseria meningitidis, Klebsiella pneumoniae, Yersinia pestis, Porphyromonas gingivalis, Vibrio cholerae serotype O1, Vibrio alginolyticus, Shewanella putrefaciens [Bogachev 2005b, Hayashi 2001]
- heterohexamer (1 * 48400 + 1 * 45400 + 1 * 27500 + 1 * 22700 + 1 * 21500 + 1 * 45200); Vibrio harveyi [Bogachev 2005b]
- heterohexamer (1 * 48400 + 1 * 45400 + 1 * 27500 + 1 * 22700 + 1 * 21500 + 1 * 45200, calculated from amino acid sequence); Vibrio harveyi [Verkhovsky 2010]
- heterohexamer (1 * 48622 (NqrA) + 1 * 45210 (NqrB) + 1 * 27571 (NqrC) + 1 * 22470 (NqrD) + 1 * 21540 (NqrE) + 1 * 45274 (NqrF), calculated from amino acid sequence); Vibrio alginolyticus [Nakayama 1998]
- heterohexamer (1 * 50000 (NqrA) + 1 * 30000-35000 (NqrB) + 1 * 32000 (NqrC) + 1 * 20000 (NqrD) + 1 * 19000 (NqrE) + 1 * 46000 (NqrF), SDS-PAGE); Vibrio alginolyticus [Nakayama 1998]
- heterohexamer (Na+-NQR is a heterohexameric complex consisting of six different protein subunits (NqrA-NqrF)); Vibrio cholerae serotype O1 [Casutt 2010a]
- heterotetramer (1 * 48622 + 1 * 46809 + 1 * 27672 + 1 * 22602, subunits NqrA, NqrB, NqrC and NqrD, calculated from amino acid sequence); Vibrio alginolyticus [Beattie 1994]
- hexamer; Vibrio harveyi, Vibrio cholerae serotype O1 [Bogachev 2006, Barquera 2006]
- hexamer (1 * 48400, 1 * 45400, 1 * 27500, 1 * 22700, 1 * 21500, 1 * 45200); Vibrio harveyi [Bogachev 2005a]
- hexamer (1 * 48624 (NqrA) + 1 * 45357 (NqrB) + 1 * 27619 (NqrC) + 1 * 22837 (NqrD) + 1 * 21470 (NqrE) + 1 * 45067 (Nqrf), one copy of each Nqr subunit is present in the Na+-NQR complex and a theoretical molecular of 212000 Da is calculated for the complex. Taking into account the additional 50-76 kDa of a n-dodecyl beta-D-maltoside micelle which shields the hydrophobic part of the complex from the polar solvent, it is conluded that NQR-1 complex mainly consists of monomeric Na+-NQR, calculated from sequence); Vibrio cholerae serotype O1 [Tao 2008a]
- hexamer (Na+-NQR consists of six subunits (NqrA-F) encoded by six genes of the nqr operon); Vibrio harveyi, Klebsiella pneumoniae [Bertsova 2013]
- hexamer (Na+-NQR is a multisubunit, membrane-embedded NADH dehydrogenase); Vibrio cholerae serotype O1 [Casutt 2011]
- hexamer (the NqrF subunit harbors the active site of NADH oxidation and acts as a converter between the hydride donor NADH and subsequent one-electron reaction steps in the Na+-translocating NADH:quinone oxidoreductase complex); Vibrio cholerae serotype O1 [Türk 2004]
- hexamer (the enzyme consists of four membrane-bound subunits NqrBCDE and the peripheral NqrF and NqrA subunits. The catalytic site of quinone reduction is located on subunit NqrA); Vibrio cholerae serotype O1 [Nedielkov 2013]
- hexamer (x-ray crystallography); Vibrio cholerae serotype O1 [Tao 2006]
- monomer; Vibrio cholerae serotype O1 [Shea 2013]
- monomer (1 * 50793, subunit NqrA, mass spectrometry); Vibrio cholerae serotype O1 [Casutt 2011]
- multimer; Klebsiella pneumoniae [Vgenopoulou 2006]
- tetramer (1 * 48624 (NqrA) + 1 * 45357 (NqrB) + 1 * 27619 (NqrC) + 1 * 45067 (Nqrf), NQR-2 is the smaller subcomplex of the Na+-NQR consists of NqrA-His, NqrF, NqrB and NqrCNQR-2 but lacks the highly hydrophobic NqrD and NqrE subunit, calculated from sequence); Vibrio cholerae serotype O1 [Tao 2008a]

Molecular weight:
- 110000 Da (NQR-2 is the smaller subcomplex of the Na+-NQR consists of NqrA-His, NqrF, NqrB and NqrCNQR-2 but lacks the highly hydrophobic NqrD and NqrE subunit, gel filtration); Vibrio cholerae serotype O1 [Tao 2008a]
- 19000 Da (1 * 50000 + 1 * 30000-35000 + 1 * 32000 + 1 * 20000 + 1 * 19000 + 1 * 46000, SDS-PAGE); Vibrio alginolyticus [Nakayama 1998]
- 20000 Da (1 * 50000 + 1 * 30000-35000 + 1 * 32000 + 1 * 20000 + 1 * 19000 + 1 * 46000, SDS-PAGE); Vibrio alginolyticus [Nakayama 1998]
- 213000 Da (about, His6-tagged Na+-NQR complex, sequence calculation); Vibrio cholerae serotype O1 [Casutt 2010b]
- 21470 Da (1 * 48624 (NqrA) + 1 * 45357 (NqrB) + 1 * 27619 (NqrC) + 1 * 22837 (NqrD) + 1 * 21470 (NqrE) + 1 * 45067 (Nqrf), one copy of each Nqr subunit is present in the Na+-NQR complex and a theoretical molecular of 212000 Da is calculated for the complex. Taking into account the additional 50-76 kDa of a n-dodecyl beta-D-maltoside micelle which shields the hydrophobic part of the complex from the polar solvent, it is conluded that NQR-1 complex mainly consists of monomeric Na+-NQR, calculated from sequence); Vibrio cholerae serotype O1 [Tao 2008a]
- 21500 Da (1 * 48400 + 1 * 45400 + 1 * 27500 + 1 * 22700 + 1 * 21500 + 1 * 45200); Vibrio harveyi [Bogachev 2005b]
- 21500 Da (1 * 48400 + 1 * 45400 + 1 * 27500 + 1 * 22700 + 1 * 21500 + 1 * 45200, calculated from amino acid sequence); Vibrio harveyi [Verkhovsky 2010]
- 21500 Da (subunit NqrE); Vibrio harveyi [Bogachev 2005a]
- 21540 Da (1 * 48622 + 1 * 45210 + 1 * 27571 + 1 * 22470 + 1 * 21540 + 1 * 45274, calculated from amino acid sequence); Vibrio alginolyticus [Nakayama 1998]
- 22470 Da (1 * 48622 + 1 * 45210 + 1 * 27571 + 1 * 22470 + 1 * 21540 + 1 * 45274, calculated from amino acid sequence); Vibrio alginolyticus [Nakayama 1998]
- 22602 Da (1 * 48622 + 1 * 46809 + 1 * 27672 + 1 * 22602, subunits NqrA, NqrB, NqrC and NqrD, calculated from amino acid sequence); Vibrio alginolyticus [Beattie 1994]
- 22700 Da (1 * 48400 + 1 * 45400 + 1 * 27500 + 1 * 22700 + 1 * 21500 + 1 * 45200); Vibrio harveyi [Bogachev 2005b]
- 22700 Da (1 * 48400 + 1 * 45400 + 1 * 27500 + 1 * 22700 + 1 * 21500 + 1 * 45200, calculated from amino acid sequence); Vibrio harveyi [Verkhovsky 2010]
- 22700 Da (subunit NqrD); Vibrio harveyi [Bogachev 2005a]
- 22837 Da (1 * 48624 (NqrA) + 1 * 45357 (NqrB) + 1 * 27619 (NqrC) + 1 * 22837 (NqrD) + 1 * 21470 (NqrE) + 1 * 45067 (Nqrf), one copy of each Nqr subunit is present in the Na+-NQR complex and a theoretical molecular of 212000 Da is calculated for the complex. Taking into account the additional 50-76 kDa of a n-dodecyl beta-D-maltoside micelle which shields the hydrophobic part of the complex from the polar solvent, it is conluded that NQR-1 complex mainly consists of monomeric Na+-NQR, calculated from sequence); Vibrio cholerae serotype O1 [Tao 2008a]
- 254000 Da (gel filtration); Vibrio alginolyticus [Beattie 1994]
- 27500 Da (1 * 48400 + 1 * 45400 + 1 * 27500 + 1 * 22700 + 1 * 21500 + 1 * 45200); Vibrio harveyi [Bogachev 2005b]
- 27500 Da (1 * 48400 + 1 * 45400 + 1 * 27500 + 1 * 22700 + 1 * 21500 + 1 * 45200, calculated from amino acid sequence); Vibrio harveyi [Verkhovsky 2010]
- 27500 Da (subunit NqrC); Vibrio harveyi [Bogachev 2005a]
- 27571 Da (1 * 48622 + 1 * 45210 + 1 * 27571 + 1 * 22470 + 1 * 21540 + 1 * 45274, calculated from amino acid sequence); Vibrio alginolyticus [Nakayama 1998]
- 27600 Da (subunit NqrC, calculated from amino acid sequence); Vibrio cholerae serotype O1 [Barquera 2001]
- 27619 Da (1 * 48624 (NqrA) + 1 * 45357 (NqrB) + 1 * 27619 (NqrC) + 1 * 22837 (NqrD) + 1 * 21470 (NqrE) + 1 * 45067 (Nqrf), one copy of each Nqr subunit is present in the Na+-NQR complex and a theoretical molecular of 212000 Da is calculated for the complex. Taking into account the additional 50-76 kDa of a n-dodecyl beta-D-maltoside micelle which shields the hydrophobic part of the complex from the polar solvent, it is conluded that NQR-1 complex mainly consists of monomeric Na+-NQR, calculated from sequence); Vibrio cholerae serotype O1 [Tao 2008a]
- 27672 Da (1 * 48622 + 1 * 46809 + 1 * 27672 + 1 * 22602, subunits NqrA, NqrB, NqrC and NqrD, calculated from amino acid sequence); Vibrio alginolyticus [Beattie 1994]
- 306000 Da (one copy of each Nqr subunit is present in the Na+-NQR complex and a theoretical molecular of 212000 Da is calculated for the complex. Taking into account the additional 5076 kDa of a n-dodecyl beta-D-maltoside micelle which shields the hydrophobic part of the complex from the polar solvent, it is conluded that NQR-1 complex mainly consists of monomeric Na+-NQR, gel filtration); Vibrio cholerae serotype O1 [Tao 2008a]
- 32000 Da (1 * 50000 + 1 * 30000-35000 + 1 * 32000 + 1 * 20000 + 1 * 19000 + 1 * 46000, SDS-PAGE); Vibrio alginolyticus [Nakayama 1998]
- 32000 Da (recombinant subunit NqrC, SDS-PAGE); Vibrio cholerae serotype O1 [Barquera 2001]
- 360000 Da (gel filtration); Vibrio cholerae serotype O1 [Barquera 2002]
- 360000 Da (it is likely that the protein is a monomer, calculated molecular mass of 215000 Da with bound detergent, gel filtration); Vibrio cholerae serotype O1 [Barquera 2002]
- 45067 Da (1 * 48624 (NqrA) + 1 * 45357 (NqrB) + 1 * 27619 (NqrC) + 1 * 22837 (NqrD) + 1 * 21470 (NqrE) + 1 * 45067 (Nqrf), one copy of each Nqr subunit is present in the Na+-NQR complex and a theoretical molecular of 212000 Da is calculated for the complex. Taking into account the additional 50-76 kDa of a n-dodecyl beta-D-maltoside micelle which shields the hydrophobic part of the complex from the polar solvent, it is conluded that NQR-1 complex mainly consists of monomeric Na+-NQR, calculated from sequence); Vibrio cholerae serotype O1 [Tao 2008a]
- 45200 Da (1 * 48400 + 1 * 45400 + 1 * 27500 + 1 * 22700 + 1 * 21500 + 1 * 45200); Vibrio harveyi [Bogachev 2005b]
- 45200 Da (1 * 48400 + 1 * 45400 + 1 * 27500 + 1 * 22700 + 1 * 21500 + 1 * 45200, calculated from amino acid sequence); Vibrio harveyi [Verkhovsky 2010]
- 45200 Da (subunit NqrF); Vibrio harveyi [Bogachev 2005a]
- 45210 Da (1 * 48622 + 1 * 45210 + 1 * 27571 + 1 * 22470 + 1 * 21540 + 1 * 45274, calculated from amino acid sequence); Vibrio alginolyticus [Nakayama 1998]
- 45274 Da (1 * 48622 + 1 * 45210 + 1 * 27571 + 1 * 22470 + 1 * 21540 + 1 * 45274, calculated from amino acid sequence); Vibrio alginolyticus [Nakayama 1998]
- 45357 Da (1 * 48624 (NqrA) + 1 * 45357 (NqrB) + 1 * 27619 (NqrC) + 1 * 22837 (NqrD) + 1 * 21470 (NqrE) + 1 * 45067 (Nqrf), one copy of each Nqr subunit is present in the Na+-NQR complex and a theoretical molecular of 212000 Da is calculated for the complex. Taking into account the additional 50-76 kDa of a n-dodecyl beta-D-maltoside micelle which shields the hydrophobic part of the complex from the polar solvent, it is conluded that NQR-1 complex mainly consists of monomeric Na+-NQR, calculated from sequence); Vibrio cholerae serotype O1 [Tao 2008a]
- 45400 Da (1 * 48400 + 1 * 45400 + 1 * 27500 + 1 * 22700 + 1 * 21500 + 1 * 45200); Vibrio harveyi [Bogachev 2005b]
- 45400 Da (1 * 48400 + 1 * 45400 + 1 * 27500 + 1 * 22700 + 1 * 21500 + 1 * 45200, calculated from amino acid sequence); Vibrio harveyi [Verkhovsky 2010]
- 45400 Da (subunit NqrB); Vibrio harveyi [Bogachev 2005a]
- 46000 Da (1 * 50000 + 1 * 30000-35000 + 1 * 32000 + 1 * 20000 + 1 * 19000 + 1 * 46000, SDS-PAGE); Vibrio alginolyticus [Nakayama 1998]
- 46809 Da (1 * 48622 + 1 * 46809 + 1 * 27672 + 1 * 22602, subunits NqrA, NqrB, NqrC and NqrD, calculated from amino acid sequence); Vibrio alginolyticus [Beattie 1994]
- 48400 Da (1 * 48400 + 1 * 45400 + 1 * 27500 + 1 * 22700 + 1 * 21500 + 1 * 45200); Vibrio harveyi [Bogachev 2005b]
- 48400 Da (1 * 48400 + 1 * 45400 + 1 * 27500 + 1 * 22700 + 1 * 21500 + 1 * 45200, calculated from amino acid sequence); Vibrio harveyi [Verkhovsky 2010]
- 48400 Da (subunit NqrA); Vibrio harveyi [Bogachev 2005a]
- 48622 Da (1 * 48622 + 1 * 45210 + 1 * 27571 + 1 * 22470 + 1 * 21540 + 1 * 45274, calculated from amino acid sequence); Vibrio alginolyticus [Nakayama 1998]
- 48622 Da (1 * 48622 + 1 * 46809 + 1 * 27672 + 1 * 22602, subunits NqrA, NqrB, NqrC and NqrD, calculated from amino acid sequence); Vibrio alginolyticus [Beattie 1994]
- 48624 Da (1 * 48624 (NqrA) + 1 * 45357 (NqrB) + 1 * 27619 (NqrC) + 1 * 22837 (NqrD) + 1 * 21470 (NqrE) + 1 * 45067 (Nqrf), one copy of each Nqr subunit is present in the Na+-NQR complex and a theoretical molecular of 212000 Da is calculated for the complex. Taking into account the additional 50-76 kDa of a n-dodecyl beta-D-maltoside micelle which shields the hydrophobic part of the complex from the polar solvent, it is conluded that NQR-1 complex mainly consists of monomeric Na+-NQR, calculated from sequence); Vibrio cholerae serotype O1 [Tao 2008a]
- 50000 Da (1 * 50000 + 1 * 30000-35000 + 1 * 32000 + 1 * 20000 + 1 * 19000 + 1 * 46000, SDS-PAGE); Vibrio alginolyticus [Nakayama 1998]
- 50793 Da (1 * 50793, subunit NqrA, mass spectrometry); Vibrio cholerae serotype O1 [Casutt 2011]

pH optimum:
- 7.5; Klebsiella pneumoniae [Vgenopoulou 2006]
- 7.5 (assay at); Vibrio cholerae serotype O1 [Tao 2008a, Casutt 2010b, Nedielkov 2013]
- 8 (assay at); Vibrio harveyi, Vibrio cholerae serotype O1 [Fadeeva 2011, Casutt 2011, Juarez 2012, Shea 2013]

Temperature optimum:
- 25 °C (assay at); Vibrio cholerae serotype O1 [Casutt 2011, Nedielkov 2013]
- 30 °C (assay at); Vibrio harveyi [Fadeeva 2011]

pI:
- 4.6 (subunit Nqr6 (NqrF), isoelectric focusing); Vibrio alginolyticus [Nakayama 1998]
- 4.8 (subunit Nqr3 (NqrC), isoelectric focusing); Vibrio alginolyticus [Nakayama 1998]
- 4.9 (subunit NqrC, calculated from amino acid sequence); Vibrio alginolyticus [Beattie 1994]
- 5.4 (subunit Nqr1(NqrA), isoelectric focusing); Vibrio alginolyticus [Nakayama 1998]
- 5.6 (subunit NqrA, calculated from amino acid sequence); Vibrio alginolyticus [Beattie 1994]
- 7 (subunit Nqr5 (NqrE), isoelectric focusing); Vibrio alginolyticus [Nakayama 1998]
- 8.2 (subunit Nqr2 (NqrB), isoelectric focusing); Vibrio alginolyticus [Nakayama 1998]
- 9.1 (subunit NqrB, calculated from amino acid sequence); Vibrio alginolyticus [Beattie 1994]
- 9.2 (subunit Nqr4 (NqrD), isoelectric focusing); Vibrio alginolyticus [Nakayama 1998]
- 9.3 (subunit NqrD, calculated from amino acid sequence); Vibrio alginolyticus [Beattie 1994]

Crystal structure:
- holo-enzyme, to 1.56 A resolution. The isoalloxazine moiety of the FMN residue is buried in a hydrophobic cavity and its pyrimidine ring is squeezed between hydrophobic amino acid residues while its benzene ring is extended from the protein surroundings. This structure of the flavin-binding pocket appears to provide flexibility of the benzene ring, which can help the FMN residue to take the bended conformation and to stabilize the one-electron reduced form of the prosthetic group, and may also lead to relatively weak noncovalent binding of the flavin; Vibrio harveyi [Borshchevskiy 2015]
- sitting drop vapor diffusion method, using 40 mM KSCN, 21.0% PEG 2000 MME, 100 mM Tris acetate pH 8.5 and 8% (v/v) 1-propanol, cofactors such as FAD, riboflavin or NADH are not added during crystallization; Vibrio cholerae serotype O1 [Casutt 2010a]
- sitting drop vapour diffusion method; Vibrio cholerae serotype O1 [Tao 2006]
- structures of subunits NqrA, NqrC, and NqrF. An electron transfer pathway exists from cytoplasmic subunit NqrF across the membrane to the periplasmic subunit NqrC, and via subunit NqrB back to the quinone reduction site on cytoplasmic NqrA. A Fe site located in the midst of membrane-embedded subunits NqrD and NqrE shuttles the electrons over the membrane; Vibrio cholerae serotype O1 [Steuber 2015]
- subunit NrqA, to 1.9 A and 2.1 A resolution, space groups C2221 and P21. Subunit NqrC devoid of the transmembrane helix, to 1.8 A resolution; Vibrio cholerae serotype O1 [Vohl 2014]

Cloning:
- cloned under the regulation of the P(BAD) promoter, successfully expressed in Vibrio cholerae; Vibrio cholerae serotype O1 [Barquera 2002]
- cloned under the regulation of the PBAD promoter and expressed in Vibrio cholera; Vibrio cholerae serotype O1 [Barquera 2002]
- expressed in Escherichia coli; Vibrio harveyi [Bogachev 2006]
- expressed in Vibrio cholerae strain O395N1-toxT:lac::DELTAnqrA-F; Vibrio cholerae serotype O1 [Barquera 2004]
- expression in Escherichia coli; Vibrio cholerae serotype O1 [Vohl 2014]
- expression of full-length enzyme and N-terminally His6-tagged large subunit NqrA in Vibrio cholerae strain O395 N1 DELTAnqr; Vibrio cholerae serotype O1 [Casutt 2011]
- expression of His-tagged wild-type and mutant enzymes in Escherichia coli strain BL21(DE3); Vibrio cholerae serotype O1 [Shea 2013]
- expression of N-terminally His6-tagged full-length enzyme and large subunit NqrA in Escherichia coli strain BL21(DE3); Vibrio cholerae serotype O1 [Nedielkov 2013]
- hexahistidine-tagged Na+-NQR is expressed in Vibrio cholerae strain DELTAnqr lacking expression of the NQR complex; Vibrio cholerae serotype O1 [Casutt 2010a]
- nqr operon encoding all subunits A-F, genetic structure, recombinant expression of His6-tagged subunit NqrC in Escherichia coli, coexpression of flavin transferase ApbE is required for Na+-NQR enzyme activity; Vibrio harveyi, Klebsiella pneumoniae [Bertsova 2013]
- replacement of the native chromosomal nqrF gene of Vibrio harveyi strain R3 with the six-histidine-tagged nqrF bearing the C377A mutation. Expression of the wild-type and mutant C377A enzymes in Escherichia coli and Vibrio harveyi VHtag60 cells; Vibrio harveyi [Fadeeva 2011]
- subunit NqrC is expressed in Vibrio cholerae and in Escherichia coli TOP10 cells. Subunit NqrB expression is toxic for Vibrio cholerae; Vibrio cholerae serotype O1 [Barquera 2001]
- wild-type and mutant forms of the Na+-NQR from Vibrio cholerae as recombinant proteins containing a His6-tag at the N-terminus of subunit NqrA in an enzyme-deficient mutant strain DELTAnqr of Vibrio cholerae; Vibrio cholerae serotype O1 [Casutt 2010b]

Purification:
- D-salt polyacrylamide 6000 gel filtration; Vibrio cholerae serotype O1 [Barquera 2006]
- DEAE Sephacel column chromatography, TSK-gel DEAE-5PW column chromatography, and Superdex 200 gel filtration; Vibrio alginolyticus [Nakayama 1998]
- Fractogel DEAE-650(S) column chromatography and Source 15Q Superformance column chromatography; Klebsiella pneumoniae [Vgenopoulou 2006]
- His6-tagged wild-type and mutant forms of the Na+-NQR from Vibrio cholerae mutant strain DELTAnqr by nickel affinity chromatography and gel filtration; Vibrio cholerae serotype O1 [Casutt 2010b]
- mutant enzyme E95A; Vibrio cholerae serotype O1 [Juarez 2009a]
- mutant enzymes NqrB-D346A and NqrB-D397A; Vibrio cholerae serotype O1 [Juarez 2009a]
- Ni-NTA agarose column chromatography and Superdex 200 gel filtration; Vibrio cholerae serotype O1 [Casutt 2010a]
- Ni-NTA column chromatography; Vibrio cholerae serotype O1, Vibrio harveyi [Barquera 2004, Bogachev 2006]
- Ni-NTA column chromatography and Mono Q HR 10/10 column chromatography; Vibrio cholerae serotype O1 [Tao 2006]
- Ni-NTA column chromatography and Sephadex G-25 gel filtration; Vibrio cholerae serotype O1 [Barquera 2001]
- partially purified by DEAE Sepharose column chromatography and preparative gel electrophoresis; Vibrio alginolyticus [Beattie 1994]
- recombinant enzyme; Vibrio cholerae serotype O1 [Tao 2008a]
- recombinant His-tagged wild-type and mutant enzymes from Escherichia coli strain BL21(DE3) by affinity chromatography; Vibrio cholerae serotype O1 [Shea 2013]
- recombinant N-terminally His6-tagged full-length enzyme and large subunit NqrA from Escherichia coli strain BL21(DE3) by nickel affinity chromatography and gel filtration; Vibrio cholerae serotype O1 [Nedielkov 2013]
- recombinant N-terminally His6-tagged monomeric large subunit NqrA from Vibrio cholerae strain O395 N1 DELTAnqr membranes by ultracentrifugation, nickel affinity chromatography, and gel filtration in the presence of 0.05% w/v n-dodecyl-beta-D-maltoside; Vibrio cholerae serotype O1 [Casutt 2011]
- wild type and mutant Na+-NQR proteins; Vibrio cholerae serotype O1 [Juarez 2009b]

Renaturation:
- reconstitution of Na+-NQR in proteoliposomes and generation of membrane potential. Purified Na+-NQR is mixed with Escherichia coli phospholipids and n-octyl glucoside (detergent/phospholipid ratio = 1.3) in buffer containing 100 mM KCl, 50 mM HEPES, 1 mM EDTA, pH 7.0. The detergent is removed slowly; Vibrio cholerae serotype O1 [Juarez 2011]
- reconstitution of purified recombinant enzyme with riboflavin, enzyme is mixed with 0.1 mM riboflavin from a1 mM riboflavin stock solution in N,N-dimethylformamide, 10 min, 25°C; Vibrio cholerae serotype O1 [Casutt 2010b]
- reconstitution of recombinant Na+-NQR and recombinant His6-tagged NqrA with ubiquinone-8, overview; Vibrio cholerae serotype O1 [Casutt 2011]

Application:
- medicine (Vibrio cholerae Na+-NQR is significant for the induction of virulence factors. Thus, this enzyme can be used as a target in the treatment or prevention of many infectious diseases); Vibrio cholerae serotype O1 [Bogachev 2005b]
- medicine (about 50% of all mitochondrial disorders affecting the energy metabolism can be traced to mutations in complex 1); Drosophila melanogaster, Paracoccus denitrificans, Chlamydomonas reinhardtii, Mus musculus, Thermus thermophilus, Escherichia coli, Homo sapiens, Bos taurus, Neurospora crassa, Arabidopsis thaliana, Yarrowia lipolytica, Caenorhabditis elegans, Klebsiella pneumoniae, Oryza sativa, Rhodomonas salina [Brandt 2006]

Names used:
- complex I; Drosophila melanogaster, Paracoccus denitrificans, Chlamydomonas reinhardtii, Mus musculus, Thermus thermophilus, Escherichia coli, Homo sapiens, Bos taurus, Neurospora crassa, Arabidopsis thaliana, Yarrowia lipolytica, Caenorhabditis elegans, Klebsiella pneumoniae, Oryza sativa, Rhodomonas salina [Brandt 2006]
- dNADH:K3 oxidoreductase; Vibrio cholerae serotype O1 [Fadeeva 2008a]
- Na(+)-pumping NADH:quinone oxidoreductase; Vibrio cholerae serotype O1 [Barquera 2006]
- Na(+)-translocating NADH-quinone reductase subunit A; Vibrio cholerae serotype O1 [Vohl 2014]
- Na(+)-translocating NADH-quinone reductase subunit B; Vibrio cholerae serotype O1 [Juarez 2009a, Neehaul 2013]
- Na(+)-translocating NADH-quinone reductase subunit D; Vibrio cholerae serotype O1 [Fadeeva 2008a, Juarez 2009a]
- Na(+)-translocating NADH-quinone reductase subunit E; Vibrio cholerae serotype O1 [Fadeeva 2008a, Juarez 2009a]
- Na(+)-translocating NADH:quinone oxidoreductase; Vibrio cholerae serotype O1, Vibrio harveyi, Haemophilus influenzae, Pseudomonas aeruginosa, Neisseria gonorrhoeae, Neisseria meningitidis, Klebsiella pneumoniae, Yersinia pestis, Salinivibrio costicola, Porphyromonas gingivalis, Vibrio alginolyticus, Shewanella putrefaciens [Barquera 2002, Bogachev 2006, Bogachev 2005a]
- Na(+)-translocating NADH:ubiquinone oxidoreductase; Vibrio cholerae serotype O1 [Barquera 2004]
- Na+-motive NADH:quinone oxidoreductase; Vibrio harveyi [Bogachev 2002]
- Na+-NQR; Vibrio harveyi, Vibrio cholerae serotype O1, Haemophilus influenzae, Pseudomonas aeruginosa, Neisseria gonorrhoeae, Neisseria meningitidis, Klebsiella pneumoniae, Yersinia pestis, Salinivibrio costicola, Porphyromonas gingivalis, Vibrio alginolyticus, Shewanella putrefaciens, Azotobacter vinelandii [Bogachev 2001, Barquera 2002, Barquera 2004, Bogachev 2002, Barquera 2003, Türk 2004, Tao 2006, Bogachev 2006, Bogachev 2005a, Lin 2005, Barquera 2006, Fadeeva 2008a, Bogachev 2009a, Bogachev 2009b, Juarez 2009a, Tao 2008a, Juarez 2008, Juarez 2009b, Tao 2008b, Nunez 2009, Casutt 2010a, Bogachev 2005b, Verkhovsky 2010, Barquera 2001, Lin 2007]
- Na+-NQR; further papers [Juarez 2010, Fadeeva 2011, Casutt 2010b, Juarez 2011, Casutt 2011, Juarez 2012, Nedielkov 2013, Shea 2013, Bertsova 2013]
- Na+-pumping NADH: quinone oxidoreductase; Vibrio cholerae serotype O1 [Shea 2013]
- Na+-pumping NADH:quinone oxidoreductase; Vibrio cholerae serotype O1 [Juarez 2009a, Juarez 2008, Juarez 2009b, Juarez 2010, Casutt 2011, Juarez 2012]
- Na+-translocating complex 1; Klebsiella pneumoniae [Vgenopoulou 2006]
- Na+-translocating NADH dehydrogenase; Vibrio cholerae serotype O1 [Lin 2005]
- Na+-translocating NADH-quinone oxidoreductase; Vibrio alginolyticus [Hayashi 2001]
- Na+-translocating NADH-quinone reductase; Haemophilus influenzae, Vibrio alginolyticus [Hayashi 1996, Nakayama 1998, Nakayama 2000]
- Na+-translocating NADH-ubiquinone oxidoreductase; Vibrio alginolyticus [Beattie 1994]
- Na+-translocating NADH:quinone oxidoreductase; Vibrio cholerae serotype O1, Klebsiella pneumoniae, Vibrio harveyi, Azotobacter vinelandii, Haemophilus influenzae, Pseudomonas aeruginosa, Neisseria gonorrhoeae, Neisseria meningitidis, Yersinia pestis, Porphyromonas gingivalis, Vibrio alginolyticus, Shewanella putrefaciens [Türk 2004, Vgenopoulou 2006, Fadeeva 2008a, Bogachev 2009a, Bogachev 2009b, Tao 2008a, Fadeeva 2008b, Tao 2008b, Casutt 2010a, Bogachev 2005b, Barquera 2001, Lin 2007, Fadeeva 2011, Casutt 2010b, Juarez 2011, Nedielkov 2013, Bertsova 2013]
- Na+-translocating NADH:ubiquinone oxidoreductase; Vibrio cholerae serotype O1, Azotobacter vinelandii, Haemophilus influenzae, Vibrio harveyi, Pseudomonas aeruginosa, Neisseria gonorrhoeae, Neisseria meningitidis, Klebsiella pneumoniae, Yersinia pestis, Porphyromonas gingivalis, Vibrio alginolyticus [Barquera 2004, Tao 2006, Nunez 2009, Verkhovsky 2010, Bogachev 2009c]
- Na+-translocatingNADH:quinone oxidoreductase; Vibrio harveyi [Fadeeva 2008b]

References:
[Pfenninger-Li 1996] Pfenninger-Li, X.D.; Albracht, S.P.J.; van Belzen, R.; Dimroth, P. NADH:ubiquinone oxidoreductase of Vibrio alginolyticus: Purification, properties, and reconstitution of the Na+ pump (1996), Biochemistry, 35, 6233-6242.
[Bogachev 2001] Bogachev, A.V.; Bertsova, Y.V.; Barquera, B.; Verkhovsky, M.I. Sodium-dependent steps in the redox reaction of the Na+ motive NADH:quinone oxidoreductase from Vibrio harveyi (2001), Biochemistry, 40, 7318-7323.
[Barquera 2002] Barquera, B.; Hellwig, P.; Zhou, W.; Morgan, J.E.; Häse, C.C.; Gosink, K.K.; Nilges, M.; Bruesehoff, P.J.; Roth, A.; Lancaster, C.R.D.; Gennis, R.B. Purification and characterization of the recombinant Na+-translocating NADH:quinone oxidoreductase from Vibrio cholera (2002), Biochemistry, 41, 3781-3789.
[Barquera 2004] Barquera, B.; Nilges, M.J.; Morgan, J.E.; Ramirez-Silva, L.; Zhou, W.; Gennis, R.B. Mutagenesis study of the 2Fe-2S center and the FAD binding site of the Na(+)-translocating NADH:ubiquinone oxidoreductase from Vibrio cholerae (2004), Biochemistry, 43, 12322-12330.
[Bogachev 2002] Bogachev, A.V.; Bertsova, Y.V.; Ruuge, E.K.; Wikstrom, M.; Verkhovsky, M.I. Kinetics of the spectral changes during reduction of the Na+-motive NADH:quinone oxidoreductase from Vibrio harveyi (2002), Biochim. Biophys. Acta, 1556, 113-120.
[Barquera 2003] Barquera, B.; Morgan, J.E.; Lukoyanov, D.; Scholes, C.P.; Gennis, R.B.; Nilges, M.J. X- and W-band EPR and Q-band ENDOR studies of the flavin radical in the Na+ -translocating NADH:quinone oxidoreductase from Vibrio cholerae (2003), J. Am. Chem. Soc., 125, 265-275.
[Türk 2004] Türk, K.; Puhar, A.; Neese, F.; Bill, E.; Fritz, G.; Steuber, J. NADH oxidation by the Na+-translocating NADH:quinone oxidoreductase from Vibrio cholerae: functional role of the NqrF subunit (2004), J. Biol. Chem., 279, 21349-21355.
[Tao 2006] Tao, M.; Tuerk, K.; Diez, J.; Gruetter, M.G.; Fritz, G.; Steuber, J. Crystallization of the NADH-oxidizing domain of the Na+-translocating NADH:ubiquinone oxidoreductase from Vibrio cholerae (2006), Acta Crystallogr. Sect. F, F62, 110-112.
[Brandt 2006] Brandt, U. Energy converting NADH:quinone oxidoreductase (complex I) (2006), Annu. Rev. Biochem., 75, 69-92.
[Bogachev 2006] Bogachev, A.V.; Bertsova, Y.V.; Bloch, D.A.; Verkhovsky, M.I. Thermodynamic properties of the redox centers of Na(+)-translocating NADH:quinone oxidoreductase (2006), Biochemistry, 45, 3421-3428.
[Bogachev 2005a] Bogachev, A.V.; Verkhovsky, M.I. Na(+)-translocating NADH:quinone oxidoreductase: progress achieved and prospects of investigations (2005), Biochemistry (Moscow), 70, 143-149.
[Vgenopoulou 2006] Vgenopoulou, I.; Gemperli, A.C.; Steuber, J. Specific modification of a Na+ binding site in NADH:quinone oxidoreductase from Klebsiella pneumoniae with dicyclohexylcarbodiimide (2006), J. Bacteriol., 188, 3264-3272.
[Lin 2005] Lin, P.C.; Puhar, A.; Tuerk, K.; Piligkos, S.; Bill, E.; Neese, F.; Steuber, J. A vertebrate-type ferredoxin domain in the Na+-translocating NADH dehydrogenase from Vibrio cholerae (2005), J. Biol. Chem., 280, 22560-22563.
[Barquera 2006] Barquera, B.; Ramirez-Silva, L.; Morgan, J.E.; Nilges, M.J. A new flavin radical signal in the Na(+)-pumping NADH:quinone oxidoreductase from Vibrio cholerae. An EPR/electron nuclear double resonance investigation of the role of the covalently bound flavins in subunits B and C (2006), J. Biol. Chem., 281, 36482-36491.
[Fadeeva 2008a] Fadeeva, M.S.; Bertsova, Y.V.; Verkhovsky, M.I.; Bogachev, A.V. Site-directed mutagenesis of conserved cysteine residues in NqrD and NqrE subunits of Na+-translocating NADH:quinone oxidoreductase (2008), Biochemistry (Moscow), 73, 123-129.
[Bogachev 2009a] Bogachev, A.V.; Kulik, L.V.; Bloch, D.A.; Bertsova, Y.V.; Fadeeva, M.S.; Verkhovsky, M.I. Redox properties of the prosthetic groups of Na(+)-translocating nadh:quinone oxidoreductase. 1. Electron paramagnetic resonance study of the enzyme (2009), Biochemistry, 48, 6291-6298.
[Bogachev 2009b] Bogachev, A.V.; Bloch, D.A.; Bertsova, Y.V.; Verkhovsky, M.I. Redox properties of the prosthetic groups of Na(+)-translocating NADH:quinone oxidoreductase. 2. Study of the enzyme by optical spectroscopy (2009), Biochemistry, 48, 6299-6304.
[Juarez 2009a] Juarez, O.; Athearn, K.; Gillespie, P.; Barquera, B. Acid residues in the transmembrane helices of the Na+-pumping NADH:quinone oxidoreductase from vibrio cholerae involved in sodium translocation (2009), Biochemistry, 48, 9516-9524.
[Tao 2008a] Tao, M.; Casutt, M.S.; Fritz, G.; Steuber, J. Oxidant-induced formation of a neutral flavosemiquinone in the Na+-translocating NADH:quinone oxidoreductase (Na+-NQR) from Vibrio cholerae (2008), Biochim. Biophys. Acta, 1777, 696-702.
[Fadeeva 2008b] Fadeeva, M.S.; Nunez, C.; Bertsova, Y.V.; Espin, G.; Bogachev, A.V. Catalytic properties of Na+-translocating NADH:quinone oxidoreductases from Vibrio harveyi, Klebsiella pneumoniae, and Azotobacter vinelandii (2008), FEMS Microbiol. Lett., 279, 116-123.
[Juarez 2008] Juarez, O.; Nilges, M.J.; Gillespie, P.; Cotton, J.; Barquera, B. Riboflavin is an active redox cofactor in the Na+-pumping NADH:quinone oxidoreductase (Na+-NQR) from Vibrio cholerae (2008), J. Biol. Chem., 283, 33162-33167.
[Juarez 2009b] Juarez, O.; Morgan, J.E.; Barquera, B. The electron transfer pathway of the Na+-pumping NADH:Quinone Oxidoreductase from Vibrio cholerae (2009), J. Biol. Chem., 284, 8963-8972.
[Tao 2008b] Tao, M.; Fritz, G.; Steuber, J. The Na+-translocating NADH:quinone oxidoreductase (Na+-NQR) from Vibrio cholerae enhances insertion of FeS in overproduced NqrF subunit (2008), J. Inorg. Biochem., 102, 1366-1372.
[Nunez 2009] Nunez, C.; Bogachev, A.V.; Guzman, G.; Tello, I.; Guzman, J.; Espin, G. The Na+-translocating NADH:ubiquinone oxidoreductase of Azotobacter vinelandii negatively regulates alginate synthesis (2009), Microbiology, 155, 249-256.
[Casutt 2010a] Casutt, M.S.; Wendelspiess, S.; Steuber, J.; Fritz, G. Crystallization of the Na+-translocating NADH:quinone oxidoreductase from Vibrio cholerae (2010), Acta Crystallogr. Sect. F, 66, 1677-1679.
[Bogachev 2005b] Bogachev, A.V.; Verkhovsky, M.I. Na+-translocating NADH:quinone oxidoreductase: progress achieved and prospects of investigations (2005), Biochemistry, 70, 143-149.
[Verkhovsky 2010] Verkhovsky, M.I.; Bogachev, A.V. Sodium-translocating NADH:quinone oxidoreductase as a redox-driven ion pump (2010), Biochim. Biophys. Acta, 1797, 738-746.
[Beattie 1994] Beattie, P.; Tan, K.; Bourne, R.M.; Leach, D.; Rich, P.R.; Ward, F.B. Cloning and sequencing of four structural genes for the Na+-translocating NADH-ubiquinone oxidoreductase of Vibrio alginolyticus (1994), FEBS Lett., 356, 333-338.
[Hayashi 1996] Hayashi, M.; Nakayama, Y.; Unemoto, T. Existence of Na+-translocating NADH-quinone reductase in Haemophilus influenzae (1996), FEBS Lett., 381, 174-176.
[Nakayama 1998] Nakayama, Y.; Hayashi, M.; Unemoto, T. Identification of six subunits constituting Na+-translocating NADH-quinone reductase from the marine Vibrio alginolyticus (1998), FEBS Lett., 422, 240-242.
[Nakayama 2000] Nakayama, Y.; Yasui, M.; Sugahara, K.; Hayashi, M.; Unemoto, T. Covalently bound flavin in the NqrB and NqrC subunits of Na+-translocating NADH-quinone reductase from Vibrio alginolyticus (2000), FEBS Lett., 474, 165-168.
[Hayashi 2001] Hayashi, M.; Nakayama, Y.; Yasui, M.; Maeda, M.; Furuishi, K.; Unemoto, T. FMN is covalently attached to a threonine residue in the NqrB and NqrC subunits of Na+-translocating NADH-quinone reductase from Vibrio alginolyticus (2001), FEBS Lett., 488, 5-8.
[Barquera 2001] Barquera, B.; Hase, C.C.; Gennis, R.B. Expression and mutagenesis of the NqrC subunit of the NQR respiratory Na+ pump from Vibrio cholerae with covalently attached FMN (2001), FEBS Lett., 492, 45-49.
[Lin 2007] Lin, P.C.; Turk, K.; Hase, C.C.; Fritz, G.; Steuber, J. Quinone reduction by the Na+-translocating NADH dehydrogenase promotes extracellular superoxide production in Vibrio cholerae (2007), J. Bacteriol., 189, 3902-3908.
[Bogachev 2009c] Bogachev, A.V.; Belevich, N.P.; Bertsova, Y.V.; Verkhovsky, M.I. Primary steps of the Na+-translocating NADH:ubiquinone oxidoreductase catalytic cycle resolved by the ultrafast freeze-quench approach (2009), J. Biol. Chem., 284, 5533-5538.
[Juarez 2010] Juarez, O.; Morgan, J.E.; Nilges, M.J.; Barquera, B. Energy transducing redox steps of the Na+-pumping NADH:quinone oxidoreductase from Vibrio cholerae (2010), Proc. Natl. Acad. Sci. USA, 107, 12505-12510.
[Fadeeva 2011] Fadeeva, M.S.; Bertsova, Y.V.; Euro, L.; Bogachev, A.V. Cys377 residue in NqrF subunit confers Ag+ sensitivity of Na+-translocating NADH:quinone oxidoreductase from Vibrio harveyi (2011), Biochemistry (Moscow), 76, 186-195.
[Casutt 2010b] Casutt, M.S.; Huber, T.; Brunisholz, R.; Tao, M.; Fritz, G.; Steuber, J. Localization and function of the membrane-bound riboflavin in the Na+-translocating NADH:quinone oxidoreductase (Na+-NQR) from Vibrio cholerae (2010), J. Biol. Chem., 285, 27088-27099.
[Juarez 2011] Juarez, O.; Shea, M.E.; Makhatadze, G.I.; Barquera, B. The role and specificity of the catalytic and regulatory cation-binding sites of the Na+-pumping NADH:quinone oxidoreductase from Vibrio cholerae (2011), J. Biol. Chem., 286, 26383-26390.
[Casutt 2011] Casutt, M.S.; Nedielkov, R.; Wendelspiess, S.; Vossler, S.; Gerken, U.; Murai, M.; Miyoshi, H.; Moeller, H.M.; Steuber, J. Localization of ubiquinone-8 in the Na+-pumping NADH:quinone oxidoreductase from Vibrio cholerae (2011), J. Biol. Chem., 286, 40075-40082.
[Juarez 2012] Juarez, O.; Neehaul, Y.; Turk, E.; Chahboun, N.; DeMicco, J.M.; Hellwig, P.; Barquera, B. The role of glycine residues 140 and 141 of subunit B in the functional ubiquinone binding site of the Na+-pumping NADH:quinone oxidoreductase from Vibrio cholerae (2012), J. Biol. Chem., 287, 25678-25685.
[Nedielkov 2013] Nedielkov, R.; Steffen, W.; Steuber, J.; Moller, H.M. NMR reveals double occupancy of quinone-type ligands in the catalytic quinone binding site of the Na+-translocating NADH:quinone oxidoreductase from Vibrio cholerae (2013), J. Biol. Chem., 288, 30597-30606.
[Shea 2013] Shea, M.E.; Juarez, O.; Cho, J.; Barquera, B. Aspartic acid 397 in subunit B of the Na+-pumping NADH: quinone oxidoreductase from Vibrio cholerae forms part of a sodium binding site, is involved in cation selectivity and affects cation binding site cooperativity (2013), J. Biol. Chem., 288, 31241-31249.
[Borshchevskiy 2015] Borshchevskiy, V.; Round, E.; Bertsova, Y.; Polovinkin, V.; Gushchin, I.; Ishchenko, A.; Kovalev, K.; Mishin, A.; Kachalova, G.; Popov, A.; Bogachev, A.; Gordeliy, V. Structural and functional investigation of flavin binding center of the NqrC subunit of sodium-translocating NADH: Quinone oxidoreductase from Vibrio harveyi (2015), PLoS ONE, 10, e0118548.
[Vohl 2014] Vohl, G.; Nedielkov, R.; Claussen, B.; Casutt, M.; Vorburger, T.; Diederichs, K.; Muller, H.; Steuber, J.; Fritz, G. Crystallization and preliminary analysis of the NqrA and NqrC subunits of the Na+-translocating NADH ubiquinone oxidoreductase from Vibrio cholerae (2014), Acta Crystallogr. Sect. F, 70, 987-992 .
[Neehaul 2013] Neehaul, Y.; Juarez, O.; Barquera, B.; Hellwig, P. Infrared spectroscopic evidence of a redox-dependent conformational change involving ion binding residue NqrB-D397 in the Na+-pumping NADH quinone oxidoreductase from Vibrio cholerae (2013), Biochemistry, 52, 3085-3093 .
[Steuber 2015] Steuber, J.; Vohl, G.; Muras, V.; Toulouse, C.; Claussen, B.; Vorburger, T.; Fritz, G. The structure of Na+-translocating of NADH ubiquinone oxidoreductase of Vibrio cholerae Implications on coupling between electron transfer and Na+ transport (2015), Biol. Chem., 396, 1015-1030 .
[Bertsova 2013] Bertsova, Y.V.; Fadeeva, M.S.; Kostyrko, V.A.; Serebryakova, M.V.; Baykov, A.A.; Bogachev, A.V. Alternative pyrimidine biosynthesis protein ApbE is a flavin transferase catalyzing covalent attachment of FMN to a threonine residue in bacterial flavoproteins (2013), J. Biol. Chem., 288, 14276-14286 .